Organism: Pseudomonas aeruginosa PAO1
Location: Cytoplasmic Membrane
General function: amino acid transport

Gene Ontology:
Component: membrane
Process: amino acid transport

Protein: hypothetical protein (PA3665)